RHEA:47520: 3beta-hydroxycholanate 3-dehydrogenase (NADP(+))

Enzyme classification: EC 1.1.1.393, 3beta-hydroxycholanate 3-dehydrogenase (NADP(+))
Equation: 3-oxo-5beta-cholan-24-oate + NADPH + H(+) = isolithocholate + NADP(+)
Left side:
- 3-oxo-5beta-cholan-24-oate [3-oxo-5β-cholanate]: CHEBI:11867; formula C24H37O3, charge -1; SMILES C[C@H](CCC(=O)[O-])[C@H]1CC[C@H]2[C@@H]3CC[C@@H]4CC(=O)CC[C@]4(C)[C@H]3CC[C@]12C
- NADPH [NADPH(4−)]: CHEBI:57783; formula C21H26N7O17P3, charge -4; SMILES NC(=O)C1=CN([C@@H]2O[C@H](COP(=O)([O-])OP(=O)([O-])OC[C@H]3O[C@@H](n4cnc5c(N)ncnc54)[C@H](OP(=O)([O-])[O-])[C@@H]3O)[C@@H](O)[C@H]2O)C=CC1
- H(+) [hydron]: CHEBI:15378; formula H, charge 1; SMILES [H+]
Right side:
- isolithocholate: CHEBI:87728; formula C24H39O3, charge -1; SMILES C[C@H](CCC(=O)[O-])[C@H]1CC[C@H]2[C@@H]3CC[C@@H]4C[C@@H](O)CC[C@]4(C)[C@H]3CC[C@]12C
- NADP(+) [NADP(3−)]: CHEBI:58349; formula C21H25N7O17P3, charge -3; SMILES NC(=O)c1ccc[n+]([C@@H]2O[C@H](COP(=O)([O-])OP(=O)([O-])OC[C@H]3O[C@@H](n4cnc5c(N)ncnc54)[C@H](OP(=O)([O-])[O-])[C@@H]3O)[C@@H](O)[C@H]2O)c1
Reaction SMILES (left to right): [H][C@]12CC[C@]3([H])[C@]([H])(CC[C@@]4(C)[C@@]3([H])CC[C@]4([H])[C@H](C)CCC(=O)[O-])[C@@]1(C)CCC(=O)C2.NC(=O)C1=CN([C@@H]2O[C@H](COP(=O)([O-])OP(=O)([O-])OC[C@H]3O[C@@H](N4C=NC5=C4N=CN=C5N)[C@H](OP(=O)([O-])[O-])[C@@H]3O)[C@@H](O)[C@H]2O)C=CC1.[H+]>>[H][C@]12CC[C@]3([H])[C@]([H])(CC[C@@]4(C)[C@@]3([H])CC[C@]4([H])[C@H](C)CCC(=O)[O-])[C@@]1(C)CC[C@H](O)C2.NC(=O)C1=CC=C[N+]([C@@H]2O[C@H](COP(=O)([O-])OP(=O)([O-])OC[C@H]3O[C@@H](N4C=NC5=C4N=CN=C5N)[C@H](OP(=O)([O-])[O-])[C@@H]3O)[C@@H](O)[C@H]2O)=C1
Status: approved, chemically balanced.
Cross-references: KEGG R11146; MetaCyc RXN-17395

Enzymes curated in Swiss-Prot (3 proteins, 3 organisms):
- Homo sapiens (Human): DHRS4, Dehydrogenase/reductase SDR family member 4 (Q9BTZ2; physiological direction left-to-right; experimental; PMID:18571493)
- Mediterraneibacter gnavus (strain ATCC 29149 / DSM 114966 / JCM 6515 / VPI C7-9) (Ruminococcus gnavus): RUMGNA_00694, 3beta-hydroxysteroid dehydrogenase (A7AZH2; physiological direction left-to-right; experimental; PMID:26192599)
- Pongo abelii (Sumatran orangutan) (Pongo pygmaeus abelii): DHRS4, Dehydrogenase/reductase SDR family member 4 (Q5RCF8; physiological direction left-to-right; by similarity)

Literature: PMID:3458705, PMID:26192599
